Reaction: a sulfurated [sulfur carrier] + an [L-cysteine desulfurase] = Sulfur-Acceptors + an S-sulfanyl-[L-cysteine desulfurase]
Not balanced or not checked.

The same reaction in each source database:
- ModelSEED: H+ + Persulfurated-L-cysteine-desulfurases + Sulfur-Acceptors = L-Cysteine-Desulfurases + Sulfurated-Sulfur-Acceptors

Names: RXN-12587.c

Source identifiers: ModelSEED rxn23022
MetaNetX MNXR176457
